Network: Regulation of GF-RTK-RAS-ERK signaling, PTP
KEGG network element N01593, Homo sapiens
Type: Reference

## Definition
(PTP,MKP) -| (ERK,JNK,MAPK14)

## Steps
Step 1: (PTP,MKP) (((DUSP3, PTPN7, PTPRR, PTPN5), (DUSP10, DUSP1, DUSP2, DUSP4, DUSP5, DUSP6, DUSP7, DUSP8, DUSP9, DUSP16))) inhibits (ERK,JNK,MAPK14) (((MAPK1, MAPK3), (MAPK8, MAPK9, MAPK10), MAPK14)).

## Genes
DUSP3; dual specificity phosphatase 3 (GeneID 1845)
PTPN7; protein tyrosine phosphatase non-receptor type 7 (GeneID 5778)
PTPRR; protein tyrosine phosphatase receptor type R (GeneID 5801)
PTPN5; protein tyrosine phosphatase non-receptor type 5 (GeneID 84867)
DUSP10; dual specificity phosphatase 10 (GeneID 11221)
DUSP1; dual specificity phosphatase 1 (GeneID 1843)
DUSP2; dual specificity phosphatase 2 (GeneID 1844)
DUSP4; dual specificity phosphatase 4 (GeneID 1846)
DUSP5; dual specificity phosphatase 5 (GeneID 1847)
DUSP6; dual specificity phosphatase 6 (GeneID 1848)
DUSP7; dual specificity phosphatase 7 (GeneID 1849)
DUSP8; dual specificity phosphatase 8 (GeneID 1850)
DUSP9; dual specificity phosphatase 9 (GeneID 1852)
DUSP16; dual specificity phosphatase 16 (GeneID 80824)
MAPK1; mitogen-activated protein kinase 1 (GeneID 5594)
MAPK3; mitogen-activated protein kinase 3 (GeneID 5595)
MAPK8; mitogen-activated protein kinase 8 (GeneID 5599)
MAPK9; mitogen-activated protein kinase 9 (GeneID 5601)
MAPK10; mitogen-activated protein kinase 10 (GeneID 5602)
MAPK14; mitogen-activated protein kinase 14 (GeneID 1432)

## Network maps
MAPK signaling (nt06526)

## Pathways
MAPK signaling pathway (hsa04010)

## References
Kondoh K and Nishida E. Regulation of MAP kinases by MAP kinase phosphatases. Biochim Biophys Acta 1773:1227-37 (2007) PMID:17208316
Munoz JJ et al. Differential interaction of the tyrosine phosphatases PTP-SL, STEP and HePTP with the mitogen-activated protein kinases ERK1/2 and p38alpha is determined by a  kinase specificity sequence and influenced by reducing agents. Biochem J 372:193-201 (2003) doi:10.1042/BJ20021941
